Type: complex
Organism: Homo sapiens

Curated causal relations that act on it:
CDC25A (M-phase inducer phosphatase 1) up-regulates the activity of [this complex] by dephosphorylation.
  Evidence (PMID 11154267; Homo sapiens, MCF-7 cell): Cyclin E-Cdk2 complexes from p16INK4a-expressing MCF-7 cells are activated in vitro and in vivo by Cdc25A

MAPK1 (Mitogen-activated protein kinase 1) up-regulates [this complex] by phosphorylation.
  Evidence (PMID 12359725; Homo sapiens): In addition to its role in stimulating cyclin d1 expression and nuclear translocation of cdk2, erk regulates thr-160 phosphorylation of cdk2-cyclin e.

E2F1 (Transcription factor E2F1) increases the expression of [this complex] by transcriptional regulation (indirect).
  Evidence (PMID 8649818; Homo sapiens): We have found that cell cycle regulation of cyclin E transcription is mediated by E2F binding sites present in the promoter. The activity of this promoter can be regulated negatively by pRB.

TGFB1 (Transforming growth factor beta-1 proprotein) down-regulates the activity of [this complex] (indirect).
  Evidence (PMID 10611320; Homo sapiens): Tgf-beta treatment resulted in the specific inactivation of cyclin cdk2 complexes caused by absence of the activating thr(160) phosphorylation on cdk2.

CDKN1A (Cyclin-dependent kinase inhibitor 1) down-regulates the activity of [this complex] by binding.
  Evidence (PMID 11154267; Homo sapiens, MCF-7 cell): Overexpression of p16INK4a in cells with functional pRb results in inhibition of both Cdk4- and Cdk6-associated kinase activity and pRb phosphorylation, with subsequent cell cycle arrest (46, 50). In addition, inhibition of D cyclin-Cdk4 complex formation by p16INK4a prevents sequestration of p21Cip1 and p27Kip1 by these complexes in early G1, leading to suppression of cyclin E-Cdk2 activity

CDKN1B (Cyclin-dependent kinase inhibitor 1B) down-regulates the activity of [this complex] by binding.
  Evidence (PMID 17409098; Homo sapiens): P27, an important cell cycle regulator, blocks the g(1)/s transition in cells by binding and inhibiting cdk2/cyclin a and cdk2/cyclin e complexes (cdk2/e).

CCNE2 (G1/S-specific cyclin-E2) is a component of [this complex].
  Evidence (PMID 19665013; Homo sapiens): The eukaryotic cell cycle is controlled by different cyclins and their associated kinases (murray and hunt, 1993). In mammalian cells, levels of cycline and its associated kinase, cdk2, rise in late g1/early s-phase when dna replication is initiated

CDK2 (Cyclin-dependent kinase 2) is a component of [this complex].
  Evidence (PMID 19665013; Homo sapiens): The eukaryotic cell cycle is controlled by different cyclins and their associated kinases (murray and hunt, 1993). In mammalian cells, levels of cycline and its associated kinase, cdk2, rise in late g1/early s-phase when dna replication is initiated

Regulated entity: CyclinE/CDK2
Identifier: SIGNOR-C16
Members: CCNE2, CDK2